# GABPA (GA binding protein transcription factor subunit alpha)

Organism: Homo sapiens
Source: CollecTRI2
Regulator class: DNA-binding transcription factor
Content: signed links from curated resources and from text mining of abstracts (ExTRI2); counts in brackets are statements of an increase or a decrease

Activated targets (56):
- COX4I1 (cytochrome c oxidase subunit 4I1): ExTRI2, TFactS; PMID 8308008
- KIF20A (kinesin family member 20A): ExTRI2; PMID 23284628
- TOMM70 (translocase of outer mitochondrial membrane 70): HTRI, TRRUST, DoRothEA_A (2 up, 0 down); PMID 17167546
- CD79A (CD79a molecule): ExTRI2, TFactS (3 up, 0 down); PMID 17442597, 14500810, 24076158
- DLD (dihydrolipoamide dehydrogenase): TFactS
- SULT1A3 (sulfotransferase family 1A member 3): GOA; PMID 24136195
- POLA1 (DNA polymerase alpha 1, catalytic subunit): TFactS; PMID 11004506
- ATP5F1B (ATP synthase F1 subunit beta): TFactS
- PRL (prolactin): ExTRI2; PMID 8631833
- SDHD (succinate dehydrogenase complex subunit D): ExTRI2; PMID 28108517
- ITGAM (integrin subunit alpha M): ExTRI2; PMID 24076158
- AURKA (aurora kinase A): ExTRI2, TFactS, GEREDB (3 up, 0 down); PMID 11790771
- ACHE (acetylcholinesterase (Yt blood group)): TFactS
- PSEN1 (presenilin 1): ExTRI2, GOA (3 up, 0 down); PMID 12750007
- TIMM23 (translocase of inner mitochondrial membrane 23): ExTRI2; PMID 29413900
- FUT4 (fucosyltransferase 4): ExTRI2; PMID 24076158
- SULT1A1 (sulfotransferase family 1A member 1): GOA; PMID 24136195
- LIG4 (DNA ligase 4): ExTRI2, NTNU Curated (2 up, 0 down); PMID 20139079
- GATA3 (GATA binding protein 3): ExTRI2; PMID 31802036
- TGFBR2 (transforming growth factor beta receptor 2): ExTRI2 (2 up, 0 down); PMID 35549739
- CHRND (cholinergic receptor nicotinic delta subunit): ExTRI2, GEREDB (2 up, 0 down); PMID 9606190, 9765208
- CEBPE (CCAAT enhancer binding protein epsilon): ExTRI2; PMID 24076158
- SERINC3 (serine incorporator 3): GEREDB; PMID 19324871
- DICER1 (dicer 1, ribonuclease III): ExTRI2 (3 up, 2 down); PMID 30181547, 32163919
- FCER1G (Fc epsilon receptor Ig): ExTRI2; PMID 18378679
- CHRNE (cholinergic receptor nicotinic epsilon subunit): TFactS
- TNC (tenascin C): NTNU Curated; PMID 10618716
- HMOX1 (heme oxygenase 1): ExTRI2; PMID 31086086
- IL10 (interleukin 10): ExTRI2, CytReg; PMID 21454555
- IL16 (interleukin 16): ExTRI2, CytReg (3 up, 0 down); PMID 9990060
- COX8A (cytochrome c oxidase subunit 8A): ExTRI2; PMID 16516409
- HGS (hepatocyte growth factor-regulated tyrosine kinase substrate): ExTRI2; PMID 9857059
- ETV4 (ETS variant transcription factor 4): ExTRI2; PMID 9360980
- OXTR (oxytocin receptor): ExTRI2, TRRUST, NTNU Curated (3 up, 0 down); PMID 10218980
- OGG1 (8-oxoguanine DNA glycosylase): ExTRI2; PMID 33423158
- ELANE (elastase, neutrophil expressed): TFactS
- PRKD2 (protein kinase D2): ExTRI2; PMID 23345428
- ITGB2 (integrin subunit beta 2): ExTRI2, TFactS (2 up, 0 down); PMID 20100814, 16581781
- IL2RB (interleukin 2 receptor subunit beta): TFactS; PMID 20100814
- SRSF5 (serine and arginine rich splicing factor 5): ExTRI2; PMID 9857059
- UTRN (utrophin): TFactS, GEREDB (2 up, 0 down); PMID 10359616
- BRCA1 (BRCA1 DNA repair associated): ExTRI2, GEREDB, DoRothEA_A; PMID 10773883, 32000125
- RACGAP1 (Rac GTPase activating protein 1): ExTRI2; PMID 35958019
- MPL (MPL proto-oncogene, thrombopoietin receptor): ExTRI2; PMID 16757682
- FCAR (Fc alpha receptor): ExTRI2 (2 up, 0 down); PMID 20522024, 24076158
- PRDX5 (peroxiredoxin 5): ExTRI2 (3 up, 0 down); PMID 20937353, 17937766
- TERT (telomerase reverse transcriptase): ExTRI2 (12 up, 4 down); PMID 27807101, 33483600, 30181547, 32768523, 33257697, 31802036, 36270249, 38016019 and 5 more
- ITGA2B (integrin subunit alpha 2b): ExTRI2; PMID 16757682
- MTIF2 (mitochondrial translational initiation factor 2): ExTRI2; PMID 17161026
- FOXA1 (forkhead box A1): ExTRI2; PMID 31802036
- CSF3R (colony stimulating factor 3 receptor): ExTRI2; PMID 24076158
- TIMM23B (translocase of inner mitochondrial membrane 23 homolog B): ExTRI2; PMID 29413900
- XRCC5 (X-ray repair cross complementing 5): ExTRI2; PMID 20139079
- SKP2 (S-phase kinase associated protein 2): ExTRI2; PMID 12907639
- TSHR (thyroid stimulating hormone receptor): ExTRI2, TFactS (2 up, 0 down); PMID 9717849
- PSMB5 (proteasome 20S subunit beta 5): TFactS

Repressed targets (13):
- CDKN1A (cyclin dependent kinase inhibitor 1A): ExTRI2; PMID 28762569
- GABPB1 (GA binding protein transcription factor subunit beta 1): ExTRI2 (1 up, 1 down); PMID 31344652, 25200183
- GADD45A (growth arrest and DNA damage inducible alpha): ExTRI2; PMID 28762569
- GFI1 (growth factor independent 1 transcriptional repressor): ExTRI2; PMID 21705494
- GPX1 (glutathione peroxidase 1): ExTRI2; PMID 36042907
- IL7R (interleukin 7 receptor): ExTRI2, GEREDB; PMID 18390712
- MDM2 (MDM2 proto-oncogene): ExTRI2; PMID 28762569
- POU5F1 (POU class 5 homeobox 1): ExTRI2, GEREDB (2 up, 1 down); PMID 17194449
- RB1 (RB transcriptional corepressor 1): ExTRI2 (1 up, 1 down); PMID 17485447, 16738312
- ROBO4 (roundabout guidance receptor 4): ExTRI2, GEREDB; PMID 19421232
- TP53 (tumor protein p53): ExTRI2; PMID 28762569
- UHMK1 (U2AF homology motif kinase 1): ExTRI2, GEREDB (3 up, 1 down); PMID 17726090
- VEGFA (vascular endothelial growth factor A): ExTRI2, GEREDB (0 up, 3 down); PMID 19421232, 16412436

Targets with no sign in the literature, given a positive sign by the database's default rules (25):
- ABCC1 (ATP binding cassette subfamily C member 1 (ABCC1 blood group)): GEREDB; PMID 17003472
- BCL2 (BCL2 apoptosis regulator): ExTRI2; PMID 21139080
- BCL2L1 (BCL2 like 1): ExTRI2; PMID 21139080
- CDH1 (cadherin 1): ExTRI2; PMID 28549418
- CKS2 (CDC28 protein kinase regulatory subunit 2): ExTRI2; PMID 35693634
- CYP7B1 (cytochrome P450 family 7 subfamily B member 1): ExTRI2; PMID 19729835
- ERBB2 (erb-b2 receptor tyrosine kinase 2): TRRUST; PMID 7914192
- ETV6 (ETS variant transcription factor 6): ExTRI2; PMID 21139080
- F9 (coagulation factor IX): GEREDB; PMID 8628259
- IL1RN (interleukin 1 receptor antagonist): ExTRI2; PMID 21454555
- KIT (KIT proto-oncogene, receptor tyrosine kinase): ExTRI2; PMID 28442062
- MCL1 (MCL1 apoptosis regulator, BCL2 family member): ExTRI2; PMID 21139080
- PHB2 (prohibitin 2): ExTRI2; PMID 37587393
- PTPN11 (protein tyrosine phosphatase non-receptor type 11): ExTRI2; PMID 28729690
- RAC1 (Rac family small GTPase 1): ExTRI2; PMID 23284628
- RPS3A (ribosomal protein S3A): TRRUST; PMID 12463423
- SIRT3 (sirtuin 3): ExTRI2; PMID 26109058
- SYVN1 (synoviolin 1): NTNU Curated; PMID 19116932
- TFB1M (transcription factor B1, mitochondrial): ExTRI2; PMID 18997871
- TFB2M (transcription factor B2, mitochondrial): ExTRI2; PMID 18997871
- THPO (thrombopoietin): ExTRI2; PMID 24501276
- TSPO (translocator protein): ExTRI2; PMID 17402746
- VDR (vitamin D receptor): ExTRI2; PMID 28870774
- ZFX (zinc finger protein X-linked): ExTRI2; PMID 21139080
- ZNF205 (zinc finger protein 205): TRRUST; PMID 22306510
